Organism: Herminiimonas arsenicoxydans

Sub-pathway: GMP from XMP (L-Gln route)
Step 1 of 1: GMP synthase [glutamine-hydrolyzing], gene guaA (HEAR1361), UniProt A4G4U7, EC 6.3.5.2
  XMP + L-glutamine + ATP + H2O = GMP + L-glutamate + AMP + diphosphate + 2 H(+) [RHEA:11680]
  Evidence for the pathway: by sequence model

Pathway: GMP biosynthesis (purine metabolism) in Herminiimonas arsenicoxydans.
